Causal activity model. Organism: Mus musculus.

1. activity of Fmc1 [mutant phenotype: PMID 29371327]
   is causally upstream of or within neuromuscular process [mutant phenotype: PMID 29371327]

2. activity of Fmc1 [direct assay: PMID 29371327]
   is causally upstream of or within mitochondrion organization [direct assay: PMID 29371327]

3. activity of Fmc1 [direct assay: PMID 29371327]
   is causally upstream of or within apoptotic mitochondrial changes [direct assay: PMID 29371327]

4. activity of Fmc1 [mutant phenotype: PMID 29371327]
   is causally upstream of or within response to toxic substance [mutant phenotype: PMID 29371327]

5. activity of Fmc1 [mutant phenotype: PMID 29371327]
   is causally upstream of or within negative regulation of mitochondrial electron transport, NADH to ubiquinone [mutant phenotype: PMID 29371327]

6. activity of Fmc1 [mutant phenotype: PMID 29371327]
   is causally upstream of or within step 7 (neuron apoptotic process) [mutant phenotype: PMID 29371327]

7. neuron apoptotic process
   occurs in: substantia nigra [PMID 29371327]
Other statements:
- Fmc1
- apoptotic mitochondrial changes
- mitochondrion organization
- molecular_function

Gene products: Fmc1

Model: Fmc1 mouse PMID:29371327